Pathway figure: Pathway Analysis
Paper: Mitochondrial Proteome Remodeling in Ischemic Heart Failure. Tingting Liu, et al. Life Sci. ;101(0):27-36. PMC4075482, F5
Text mining of the figure suggests these Homo sapiens genes: ALDOA, DLAT, OGDH, NNT, NDUFA5, IDH2, NDUFV1

Caption: Pathway Analysis. Summary of changes of proteins in the mitochondrial dysfunction pathway by their function and location in the mitochondria. There was decreased expression of complex I proteins and increased expression of TCA cycle proteins.
